Organism: Homo sapiens
Source: PhosphoSitePlus regulatory sites

Modified sites with a known effect (8):
- S28 phosphorylation: GQVPRTWsEKDLREL | domain RRM_1 | function: molecular association, regulation | process: RNA splicing, altered; translation, altered | other binding: RNA (induced) | note: splicing regulation in diabetes; increases CUGBP1 binding to cyclin D1 mRNA | PMID 18570922; 24151077
- S52 phosphorylation: INVLRDRsQNPPQSK | domain RRM_1 | process: RNA splicing, altered | note: splicing regulation in diabetes | PMID 24151077
- T173 phosphorylation: KAMHQAQtMEGCSSP | domain RRM_1 | process: RNA splicing, altered | note: splicing regulation in diabetes | PMID 24151077
- S178 phosphorylation: AQTMEGCsSPMVVKF | domain RRM_1 | process: RNA splicing, altered | note: splicing regulation in diabetes | PMID 24151077
- S179 phosphorylation: QTMEGCSsPMVVKFA | process: RNA splicing, altered | note: splicing regulation in diabetes | PMID 24151077
- S241 phosphorylation: LLQQTASsGNLNTLS | process: RNA splicing, altered | note: splicing regulation in diabetes | PMID 24151077
- S300 phosphorylation: VLTSSGSsPSSSSSN | process: RNA splicing, altered | note: splicing regulation in diabetes | PMID 24151077
- S302 phosphorylation: TSSGSSPsSSSSNSV | function: molecular association, regulation | process: RNA splicing, altered; translation, altered; translation, induced | protein binding: eIF2-beta (induced); eIF2-alpha (induced); Elf-2 (induced) | other binding: RNA (induced); RNA (disrupted) | note: 5'-UTR of p53 mRNA; increases CUGBP1 binding to C/EBP beta and p21 mRNAs ; phosphorylation induces binding to active elf2; translational CUGBP1-eIF2 complexes during normal muscle differentiation; splicing regulation in diabetes | PMID 18570922; 24151077; 26100016; 31383751

Protein: CELF1 (CUGBP Elav-like family member 1)
Protein type: Cell development/differentiation; RNA processing; RNA-binding
UniProt: Q92879
